MEF2C
Type: protein
Organism: Homo sapiens
Identifier: Q06413
Protein name: Myocyte-specific enhancer factor 2C

Targets:
- MEF2C up-regulates Neurogenesis (phenotype) (indirect). PMID 23001426
- MEF2C up-regulates Skeletal_muscle_differentiation (phenotype) (indirect). PMID 10082551
- MEF2C up-regulates the activity of MYOD1 by binding. PMID 9418854
- MEF2C increases the expression of CDKL5 by transcriptional regulation (indirect). PMID 20513142
- MEF2C increases the expression of CPT1B by transcriptional regulation (indirect). PMID 15356291
- MEF2C increases the expression of CTNNA3 by transcriptional regulation. PMID 21598020
- MEF2C increases the expression of JUN by transcriptional regulation (indirect). PMID 9069290
- MEF2C increases the expression of MECP2 by transcriptional regulation (indirect). PMID 20513142
- MEF2C increases the expression of MYF6 by transcriptional regulation. PMID 7739551
- MEF2C increases the expression of MYH1 by transcriptional regulation. PMID 15728583
- MEF2C increases the expression of MYH10 by transcriptional regulation. PMID 15728583
- MEF2C increases the expression of MYH2 by transcriptional regulation. PMID 15728583
- MEF2C increases the expression of α-Catenin (protein family) by transcriptional regulation. PMID 21598020